small nucleolar RNA SNORA5
KEGG ortholog K14923
Symbol: SNORA5, ACA5

Genes in model organisms
- Homo sapiens (human): 124906346, SNORA5A, SNORA5B, SNORA5C
- Mus musculus (house mouse): Gm24313, Gm22581
- Rattus norvegicus (rat): 120095409, Snora5a, 120101237
